Organism: Homo sapiens

Regulation collected from pathway and interaction resources:
- AR (Androgen receptor) regulates transcription of [this gene product] [HTRIdb; PMID 20610535]

Intercellular roles and location: cell surface, transmembrane

Target: TM4SF18
Identifier: Q96CE8
Protein name: Transmembrane 4 L6 family member 18